Pathway figure: Activation of Wnt/Beta-Catenin Pathway in Monocytes Derived from Chronic Kidney Disease Patients
Paper: Activation of Wnt/β-Catenin Pathway in Monocytes Derived from Chronic Kidney Disease Patients. Heevy Abdulkareem Musa Al-Chaqmaqchi, et al. PLoS One. 2013;8(7):e68937. PMC3720736, F2
Text mining of the figure suggests these Homo sapiens genes: APC, CTNNB1, LRP6, LRP5
Text mining of the figure suggests these Mus musculus genes: Apc, Ctnnb1, Lrp6, Lrp5

Caption: . Schematic view for Wnt/β-catenin signaling shows the expression of genes and proteins involved in Wnt/β-catenin signaling in both CKD patients (P) and healthy subjects (H).
